Pathway figure: PD and PK pathways of HMGCo A reductase inhibitors (Statins)
Paper: The Pharmacogenetics Research Network: From SNP Discovery to Clinical Drug Response. KM Giacomini, et al. Clin Pharmacol Ther. ;81(3):328-345. PMC5006950, F1
Candidate Homo sapiens genes, from OCR of the figure and alias matching: HMGCR, APOM, CETP

Caption: PD and PK pathways of HMGCo A reductase inhibitors (Statins). (a) Cholesterol and lipoprotein transport: genes involved in mediating statin effects on hepatic cholesterol metabolism and consequent effects on plasma lipoprotein transport. Statins inhibit endogenous cholesterol production by competitive inhibition of HMG-CoA reductase (HMGCR), the enzyme that catalyzes conversion of HMG-CoA to mevalonate, an early rate-limiting step in cholesterol synthesis. This pathway delineates genes involved in statin pharmacogenomics, including genes involved in mediating the PD effects of statins on plasma lipoprotein metabolism and those involved in the PKs effects of the drug transport and metabolism. Note the effects of inhibition of HMG-CoA reductase on major aspects of hepatic cholesterol metabolism and selected gene products that can modulate the effects of statins on metabolism and transport of plasma lipoproteins. (b) PKs of Statins: representation of the superset of all genes involved in the transport, metabolism, and clearance of statin class drugs. This figure depicts a generalized view of the PKs of statins, representing the superset of all genes with a reported influence on statin transport and metabolism. Statins are dosed orally and enter the systemic circulation through intestinal cells both passively and by active transport via the ABC and SLC gene family transporters. The major organs of metabolism and elimination include the liver and, to a lesser extent, the kidney. Metabolism is catalyzed by enzymes of the CYP and UGT gene family. The main pathway of elimination is ABC-transporter-mediated biliary excretion. The more hydrophilic compounds (e.g., pravastatin) require active transport into the liver, are less metabolized by the CYP family, and exhibit more pronounced active renal excretion, whereas the less hydrophilic compounds are transported by passive diffusion and are better substrates for both CYP enzymes and transporters involved in biliary excretion. These figures are available at www.pharmgkb.org.
